ICOS (inducible T-cell co-stimulator)
Signalling relations curated in SPIKE. Organism: Homo sapiens.

Interacts with: PIK3R1 [PMID 16217039]; PIK3R2 [PMID 16217039]; ICOSLG [PMID 10657606]